SNRNP25 (Homo sapiens): relations recorded in Comparative Toxicogenomics Database

SNRNP25 is affected by Copper [PMID 20971185]; Enterolactone [PMID 19167446]; Lactic Acid [PMID 30851411]; Resveratrol [PMID 19167446]; Salinomycin [PMID 19682730]; atrazine [PMID 22378314]; benzo[a]pyrene diol epoxide I [PMID 19150397]; bisphenol A [PMID 29275510, 30903817]; cisplatin [PMID 27392435, 27594783]; cobalt dichloride [PMID 19376846]; copper(II) sulfate [PMID 19549813]; coumestrol [PMID 19167446]; cyclosporin A [PMID 20106945, 21632981, 25562108]; doxorubicin [PMID 29803840]; isobutanol [PMID 29432896]; sodium arsenite [PMID 28595984, 29361514, 34032870]; temozolomide [PMID 31758290]; tunicamycin [PMID 29453283]; urethane [PMID 28818685]; valproic acid [PMID 29154799].